# hsa-miR-140-5p

Organism: Rattus norvegicus
Source: miRTarBase
Content: experimentally tested microRNA to target interactions; genes are those of the organism named

Repressed targets with strong evidence (1):
- Bloc1s2 (biogenesis of lysosomal organelles complex-1, subunit 2): Luciferase reporter assay, Western blotting, qRT-PCR; PMID 31461554
